MNXR163342: L-Tryptophan, Tetrahydrobiopterin:Oxygen Oxidoreductase (5-Hydroxylating)

Reaction: 5,6,7,8-tetrahydrobiopterin (MNXM1364258) + O2 (MNXM735438) + L-tryptophan (MNXM741553) = (6R)-L-erythro-6,7-dihydrobiopterin (MNXM730235) + 5-hydroxytryptophan (MNXM730545) + H2O (WATER)
Mass and charge balanced.

The same reaction in each source database:
- BiGG r0403 (L-Tryptophan, Tetrahydrobiopterin:Oxygen Oxidoreductase (5-Hydroxylating)): H2O H2O + 6,7-Dihydrobiopterin + 5-Hydroxy-L-tryptophan = O2 O2 + L-Tryptophan + Tetrahydrobiopterin
